Class: protein

Ligands:
- GNE-064 (inhibitor, inhibition; pIC50 7.5; human; PMID 35930799)
- GNE-064 (inhibitor, inhibition; pIC50 8.0; human; PMID 35930799)
- PFI-3 (inhibitor, binding, selective; pKd 7.1; human)
- A947 (binding; pKd 7.2; human; PMID 36357397)
- SMD-3040 (binding; pKd 7.9; human; PMID 37523716)
- compound 1 [PMID: 42392088] (binding; human; Molecular glue degrader; PMID 42392088)

Target: SWI/SNF related BAF chromatin remodeling complex subunit ATPase 4
Family: Non-enzymatic BRD containing proteins
Genes: human SMARCA4; mouse Smarca4; rat Smarca4